Regulon: SigX regulon
Species: Bacillus subtilis 168
Database: DBTBS 4.1
Description: ECF-type sigma factor
Regulator gene: RNA polymerase ECF(extracytoplasmic function)-type sigma factor sigma(X)
Consensus sequence: TGTAACN(17)CGAC
Positions: relative to the transcription start

Activated targets (16):
- abh: site CGGGAAACTTTTTCAAAGTTTCATTCGTCTACGATATATTGA at -40:+2, Huang X & Helmann JD (1998): PE RG; Huang X, et al. (1998): RO
- csbB, putative bactoprenol glycosyl transferase, phage origin: site ATTGTAACAAAAAACAGGTTTAAACGACTTTAAAAAAAGGAA at -36:+6, Huang X & Helmann JD (1998): PE RG DB
Operon yabMNOPQ-divIC-yabR
  - divIC, cell-division initiation protein: site TTTGAAACTTCTTCCTGTGAAAATGCGTCTAACTTTTAGACG at -36:+6, Huang X & Helmann JD (1998): PE RG DB; Huang X, et al. (1998): RO; Cao M, et al. (2002): AR
Operon dltABCDE
  - dltA, D-alanine:D-alanyl-carrier protein ligase subunit: site AAAATGAAACTTTTTGAGCATCTGATCGTCAAATAATCATGTGATTGTCG at -38:+12, Cao M & Helmann JD (2004): ROMA RG PE
- lytR: site AATGAAACTTTTTTTTATAAAAAACGACTATTTTAGGATTTC at -36:+6, Huang X & Helmann JD (1998): DB RG PE; Lazarevic V, et al. (1992): PE
- pbpX, penicillin-binding endopeptidase X (lysozyme resistance): site TTTTTGACAACTTTTTTAGGGCTTTATTCGTCTAACAAA, Cao M & Helmann JD (2004): ROMA RG
Operon pssA-ybfM-psd
  - pssA, phosphatidylserine synthase: site TTCCTGTAACGCTATTCGATCACTATCGTCAAATAATATAGATGGTT at -39:+8, Cao M & Helmann JD (2004): ROMA RG
- rapD, response regulator aspartate phosphatase: site AATGTAACCAACTGTCAATGAGAGCCGTCAAAAGTTATGATA at -37:+5, Huang X & Helmann JD (1998): RG DB PE RO
Operon sigX-rsiX
  - sigX, RNA polymerase ECF(extracytoplasmic function)-type sigma factor sigma(X): site AATGTAACTTTTCAAGCTATTCATACGACAAAAAAGTGAACG at -37:+5, Huang X, et al. (1997): RO, in-vitro transcription, PE DB RG; Huang X & Helmann JD (1998): SDM RG DB PE
  - rsiX, negative regulator of sigma(X) activity
Operon yjbCD
  - yjbC, putative thiol oxidation management factor; putative acetyltransferase: site AAAAATGAAACCATGGCGGAAGTTCGCACGTCTTTATAGATGTA at -40:+4, Antelmann H, et al. (2000): PE NB; Cao M, et al. (2002): HM RO RG DB; Cao M, et al. (2002): AR
- yqjL, putative hydrolase: site TTAGAGAAACGATCGGCTAAGGTTCTCCGTCTCCCTAG, Cao M, et al. (2002): ROMA; Cao M, et al. (2002): AR
- yrhH, putative methyltransferase: site TCTATTGAAACATTTTTCAATACATTGCCGTCTAGTTGGTACCTT at -39:+6, Huang X & Helmann JD (1998): RO; Huang X, et al. (1998): RO; Cao M, et al. (2002): AR
Operon ywbLMN
  - ywbN: site AAATACAAAACAAATGATCAGTCCTATACGTCTTATGATAAATTA at -39:+6, Huang X & Helmann JD (1998): RO PE; Huang X, et al. (1998): RO
- ywnJ, putative integral inner membrane protein: site TTTTTTTCTGTTACTTTTTGCTTTGTTTTACCGTCTATGTAGTTACATGTAGG at -44:+9, Cao M & Helmann JD (2004): ROMA RG PE; Cao M, et al. (2002): AR
- ywoA: site TTATTTGAAACTTTTCATGAGTAAGATTAGTCTACTAAATATAA at -38:+6, Cao M & Helmann JD (2002): ROMA AR DB RG PE HB; Cao M, et al. (2002): AR; Ohki R, et al. (2003): NB RG DB
